ybaN
Bacillus subtilis 168, DBTBS 4.1

Genes
Genes Synonyms Direction Genome position Function COG ID
ybaN ybxG - 159779..160543 COG0726G

Operon evidence: transcription upstream and downstream of ybaN proceeds in the opposite direction
Reference: Eichenberger P, et al. (2003)

Promoters

Binding factor Regulation Location Absolute position Binding seq.(cis-element) Experimental evidence
SigE Promoter -35:+9 160573..160616 TCGGTTATATTCAATTGTCCATGCTCATAAGATGTAAAACAAGA Eichenberger P, et al. (2003): AR, 5'-RACE-PCR
SpoIIID Negative ND ND ND Eichenberger P, et al. (2004): GS AR

Terminator

Terminator sequence Absolute position Position from stop codon Free energy [kcal/mol] Downstream of
CAAATGTTTTCTTAGAGGACTGCTTTTGCTTTATATAA
     >>>>>>   <<<<<<
159604..159618
161..175
-5.0
ybaN
